Drug: Gorivitug (USAN/INN)
KEGG drug D12470

Properties
- Formula: C6460H10004N1708O2026S44
- Exact mass: 145332.0002
- Mol weight: 145421.72
- Type: Peptide Monoclonal antibody
- Sequence: (Heavy chain) EVQLVESGGG LVQPGGSLRL SCSASGFTFS RYAMYWVRQA PGKGLEYVSA ISSDGGSTYD ADSVKGRFTI SRANSKNTLY LQMSSLRAED TAVYYCVKGL RELLYYYYGM DVWGQGTTVT VSSASTKGPS VFPLAPSSKS TSGGTAALGC LVKDYFPEPV TVSWNSGALT SGVHTFPAVL QSSGLYSLSS VVTVPSSSLG TQTYICNVNH KPSNTKVDKK VEPKSCDKTH TCPPCPAPEL LGGPSVFLFP PKPKDTLMIS RTPEVTCVVV DVSHEDPEVK FNWYVDGVEV HNAKTKPREE QYNSTYRVVS VLTVLHQDWL NGKEYKCKVS NKALPAPIEK TISKAKGQPR EPQVYTLPPS RDELTKNQVS LTCLVKGFYP SDIAVEWESN GQPENNYKTT PPVLDSDGSF FLYSKLTVDK SRWQQGNVFS CSVMHEALHN HYTQKSLSLS PGK (Light chain) DIQMTQSPSS LSASVGDRVT ITCRAGQSIS SFLNWYQQKP GKAPKLLIYA ASSLQSGVPS RFSGSGSGTD FTLTISSLQP EDFATYYCQQ SYITPFTFGP GTKVDIKRTV AAPSVFIFPP SDEQLKSGTA SVVCLLNNFY PREAKVQWKV DNALQSGNSQ ESVTEQDSKD STYSLSSTLT LSKADYEKHK VYACEVTHQG LSSPVTKSFN RGEC (Disulfide bridge: H22-H96, H150-H206, H226-L214, H232-H'232, H235-H'235, H267-H327, H373-H431, H'22-H'96, H'150-H'206, H'226-L'214, H'267-H'327, H'373-H'431, L23-L88, L134-L194, L'23-L'88, L'134-L'194)

Efficacy
- Antiviral

Targets
- SARS-CoV-2 spike glycoprotein

Pathways of the targets
- Viral genome structure (ko03230)
- Coronavirus disease (ko05171)

Class
- Antiviral
- DG03174  Anti-SARS-CoV-2 agent

Classification
- Drug groups > Antiviral > DG03174  Anti-SARS-CoV-2 agent
- Antimicrobials > Antivirals > Entry, fusion or uncoating inhibitor > Coronavirus spike protein

Comment
- Treatment and prophylaxis of SARS-CoV-2 infection

Cross-references
- CAS: 2765086-18-6
- PubChem: 497620883
